Signalling family: SEMA4 signalling
Organism: Homo sapiens
Source: CellChatDB v2

Ligand -> receptor pairs (+ joins subunits):
- SEMA4A -> NRP1+PLXNA1 (cell-cell contact; PMID 27533782)
- SEMA4A -> NRP1+PLXNA2 (cell-cell contact; PMID 27533782)
- SEMA4A -> NRP1+PLXNA3 (cell-cell contact; PMID 27533782)
- SEMA4A -> NRP1+PLXNA4 (cell-cell contact; PMID 27533782)
- SEMA4A -> PLXNB1 (cell-cell contact; PMID 27533782)
- SEMA4A -> PLXNB2 (cell-cell contact; PMID 27533782)
- SEMA4A -> PLXNB3 (cell-cell contact; PMID 27533782)
- SEMA4D -> PLXNB1 (cell-cell contact; PMID 27533782)
- SEMA4D -> PLXNB2 (cell-cell contact; PMID 27533782)
- SEMA4D -> PLXNB3 (cell-cell contact; PMID 27533782)
- SEMA4C -> PLXNB2 (cell-cell contact; PMID 27533782)
- SEMA4G -> PLXNB2 (cell-cell contact; PMID 27533782)
- SEMA4D -> CD72 (cell-cell contact; PMID 22325954)

Ligand-side genes: SEMA4A (Semaphorin-4A); SEMA4C (Semaphorin-4C); SEMA4D (Semaphorin-4D); SEMA4G (Semaphorin-4G)
Receptor genes: CD72 (B-cell differentiation antigen CD72); NRP1 (Neuropilin-1); PLXNA1 (Plexin-A1); PLXNA2 (Plexin-A2); PLXNA3 (Plexin-A3); PLXNA4 (Plexin-A4); PLXNB1 (Plexin-B1); PLXNB2 (Plexin-B2); PLXNB3 (Plexin-B3)